Relations of Homo sapiens GDF5 in Comparative Toxicogenomics Database, through Pathway Commons
Pathway Commons computed the links between genes from records about chemicals. Many just mean that two genes share a chemical or a treatment in the cited papers.

GDF5 is affected by Aflatoxin B2 alpha [PMID 30157460]; CGP 52608 [PMID 28238834]; Nor-9-carboxy-delta9-THC [PMID 30521419]; T-2 toxin [PMID 31863870]; amiodarone [PMID 19774075]; arsenite(3-) [PMID 23974009]; benzo[a]pyrene [PMID 27901495]; berberine [PMID 26478571]; deoxynivalenol [PMID 31863870]; ethylparaben [PMID 37690743]; glucocorticoid [PMID 18830904]; lipopolysaccharide; prednisolone [PMID 18830904]; triclosan [PMID 20507366, 30510588]; valproic acid [PMID 25979313, 29154799].
GDF5 is in a complex with RORA.